Glycerophosphoinositolbisphosphates

SwissLipids class SLM:000477289.
Abbreviation: GPIP2
Synonyms: Glycerophosphoinositol bisphosphate
Parent class: Glycerophospholipids
ChEBI: CHEBI:83190
Subclasses: Phosphatidylinositol bisphosphate